Organism: Mus musculus
Source: miRTarBase
Content: experimentally tested microRNA to target interactions; genes are those of the organism named

Weak evidence from HITS-CLIP, PMID 21258322 (10):
- Akap5 (A kinase anchor protein 5)
- Cdnf (cerebral dopamine neurotrophic factor)
- Cflar (CASP8 and FADD-like apoptosis regulator)
- Cst6 (cystatin E/M)
- Dtl (denticleless E3 ubiquitin protein ligase)
- Ing5 (inhibitor of growth family, member 5)
- Ncbp3 (nuclear cap binding subunit 3)
- Ntf5 (neurotrophin 5)
- Rrp1b (ribosomal RNA processing 1B)
- Six2 (sine oculis-related homeobox 2)

Weak evidence from HITS-CLIP, PMID 23142080 (5):
Celf2, Rspry1, Met, Syne2, Cd151

Weak evidence from HITS-CLIP, PMID 25083871 (16):
- Has2 (hyaluronan synthase 2)
- Eno2 (enolase 2, gamma neuronal)
- Arl5a (ADP-ribosylation factor-like 5A)
- Saal1 (serum amyloid A-like 1)
- Ehd4 (EH-domain containing 4)
- Tmod2 (tropomodulin 2)
- Map2 (microtubule-associated protein 2)
- Ids (iduronate 2-sulfatase)
- Sack1d (scaffolding CK1 anchoring protein D)
- Creld1 (cysteine-rich with EGF-like domains 1)
- Gabrb2 (gamma-aminobutyric acid type A receptor subunit beta 2)
- Bach2 (BTB and CNC homology, basic leucine zipper transcription factor 2)
- Krtap6-1 (keratin associated protein 6-1)
- 4933427D06Rik (RIKEN cDNA 4933427D06 gene)
- Cntnap2 (contactin associated protein-like 2)
- Zfp42 (zinc finger protein 42)

microRNA: mmu-miR-539-5p
